MNXR194143: reaction in the MetaNetX namespace

Reaction: 1-O-hexadecyl-sn-glycero-3-phosphocholine + 1-octadecanoyl-2-(5Z,8Z,11Z,14Z)-eicosatetraenoyl-sn-glycero-3-phosphoethanolamine = 1-O-hexadecyl-2-(5Z,8Z,11Z,14Z)-eicosatetraenoyl-sn-glycero-3-phosphocholine + 1-octadecanoyl-sn-glycero-3-phosphoethanolamine
Mass and charge balanced.
Compounds:
- 1-O-hexadecyl-sn-glycero-3-phosphocholine (MNXM60417; chebi:64496), C24H52NO6P, charge 0, SMILES CCCCCCCCCCCCCCCCOC[C@@H](O)COP(=O)([O-])OCC[N+](C)(C)C
- 1-octadecanoyl-2-(5Z,8Z,11Z,14Z)-eicosatetraenoyl-sn-glycero-3-phosphoethanolamine (MNXM71618; chebi:78268), C43H78NO8P, charge 0, SMILES CCCCC/C=C\C/C=C\C/C=C\C/C=C\CCCC(=O)O[C@H](COC(=O)CCCCCCCCCCCCCCCCC)COP(=O)([O-])OCC[NH3+]
- 1-O-hexadecyl-2-(5Z,8Z,11Z,14Z)-eicosatetraenoyl-sn-glycero-3-phosphocholine (MNXM70815; chebi:55430), C44H82NO7P, charge 0, SMILES CCCCC/C=C\C/C=C\C/C=C\C/C=C\CCCC(=O)O[C@H](COCCCCCCCCCCCCCCCC)COP(=O)([O-])OCC[N+](C)(C)C
- 1-octadecanoyl-sn-glycero-3-phosphoethanolamine (MNXM722840; chebi:75036), C23H48NO7P, charge 0, SMILES CCCCCCCCCCCCCCCCCC(=O)OC[C@@H](O)COP(=O)([O-])OCC[NH3+]

The same reaction in each source database:
- Rhea 63776: 1-octadecanoyl-2-(5Z,8Z,11Z,14Z)-eicosatetraenoyl-sn-glycero-3-phosphoethanolamine + 1-O-hexadecyl-sn-glycero-3-phosphocholine = 1-octadecanoyl-sn-glycero-3-phosphoethanolamine + 1-O-hexadecyl-2-(5Z,8Z,11Z,14Z)-eicosatetraenoyl-sn-glycero-3-phosphocholine
